fucose:H+ symporter (L-fucose-proton symporter, fucP, UniProt P11551)

Organism: Escherichia coli K-12

Function
Involved in carbohydrate transport. Mediates the uptake of L-fucose across the boundary membrane with the concomitant transport of protons into the cell (symport system). Can also transport L-galactose and D-arabinose, but at reduced rates compared with L-fucose. Is not able to transport L-rhamnose and L-arabinose.

Transport
D-arabinopyranose: Periplasmic Space => Cytosol (Active); transporter in Inner Membrane